Pathway figure: Inter-relationships of genes associated with apoptosis differentially expressed in the lacrimal glands of C57BL/6.NOD-Aec1Aec2 mice
Paper: Differential Gene Expressions in the Lacrimal Gland During Development and Onset of Keratoconjunctivitis Sicca in Sjögren's Syndrome (SjS)-Like Disease of the C57BL/6.Nod-Aec1aec2 Mouse. Cuong Q. Nguyen, et al. Exp Eye Res. ;88(3):398-409. PMC2699904, Figure 7
Text mining of the figure suggests these Homo sapiens genes: CLU, FASN, MCL1, MALT1, BIRC3, MARK1, CASP8, BIRC2, BCL2, BCL2A1, BCL2L2, MYCN, ESR1, SET, JUN, XBP1, TAF1

Caption: The inter-relationships of genes associated with apoptosis differentially expressed in the lacrimal glands of C57BL/6.NOD-Aec1Aec2 mice. The inter-relationships were created by Pathway Studio Version 5.0 software using the ResNet mammalian database. Interactions identified were manually validated and collated for final pathway visualization.
